Organism: Blochmanniella pennsylvanica (strain BPEN)

Member: Queuine tRNA-ribosyltransferase, gene tgt (BPEN_236), UniProt Q493H3, EC 2.4.2.29
  7-aminomethyl-7-carbaguanine + guanosine(34) in tRNA = 7-aminomethyl-7-carbaguanosine(34) in tRNA + guanine [RHEA:24104]
  Cofactors: Zn(2+)
  Evidence for the pathway: by sequence model

Pathway: tRNA-queuosine biosynthesis (trna modification) in Blochmanniella pennsylvanica (strain BPEN).
